MNXR159662: Monogalactosyldiacylglycerol synthase(16:1(9Z)/16:2(9Z,12Z))

Reaction: 1,2-Diacyl-sn-glycerol(16:1(9Z)/16:2(9Z,12Z)) (MNXM1091521) + UDP-alpha-D-galactose (MNXM1104754) = 1,2-Diacyl-3-O-galactosyl-sn-glycerol(16:1(9Z)/16:2(9Z,12Z)) (MNXM1093367) + UDP (MNXM1102128)
Not balanced or not checked.

The same reaction in each source database:
- BiGG MGDGS_HDE_HDDE_h (Monogalactosyldiacylglycerol synthase(16:1(9Z)/16:2(9Z,12Z))): H+ + UDP C9H11N2O12P2 + 1,2-Diacyl-3-O-galactosyl-sn-glycerol(16:1(9Z)/16:2(9Z,12Z)) = UDPgalactose + 1,2-Diacyl-sn-glycerol(16:1(9Z)/16:2(9Z,12Z))
